Obp1a (MGI:MGI:1277949)
GO-CAM causal activity model. Organism: Mus musculus.

Annotated activities:
- Obp1a has no recorded biological process [no data found: GO_REF:0000015]
- Obp1a has odorant binding [direct assay: PMID 9661663]